Organism: Synechococcus sp. (strain ATCC 27144 / PCC 6301 / SAUG 1402/1) (Anacystis nidulans)

Sub-pathway: N-acetyl-alpha-D-glucosamine 1-phosphate from alpha-D-glucosamine 6-phosphate (route II)
Step 2 of 2: Bifunctional protein GlmU, gene glmU (syc1224_d), UniProt Q5N2Q6, EC 2.7.7.23, 2.3.1.157
  alpha-D-glucosamine 1-phosphate + acetyl-CoA = N-acetyl-alpha-D-glucosamine 1-phosphate + CoA + H(+) [RHEA:13725]
  N-acetyl-alpha-D-glucosamine 1-phosphate + UTP + H(+) = UDP-N-acetyl-alpha-D-glucosamine + diphosphate [RHEA:13509]
  Cofactors: Mg(2+)
  Location: Cytoplasm
  Evidence for the pathway: by sequence model

Sub-pathway: UDP-N-acetyl-alpha-D-glucosamine from N-acetyl-alpha-D-glucosamine 1-phosphate
Step 1 of 1: Bifunctional protein GlmU, gene glmU (syc1224_d), UniProt Q5N2Q6, EC 2.7.7.23, 2.3.1.157
  alpha-D-glucosamine 1-phosphate + acetyl-CoA = N-acetyl-alpha-D-glucosamine 1-phosphate + CoA + H(+) [RHEA:13725]
  N-acetyl-alpha-D-glucosamine 1-phosphate + UTP + H(+) = UDP-N-acetyl-alpha-D-glucosamine + diphosphate [RHEA:13509]
  Cofactors: Mg(2+)
  Location: Cytoplasm
  Evidence for the pathway: by sequence model

Pathway: UDP-N-acetyl-alpha-D-glucosamine biosynthesis (nucleotide-sugar biosynthesis) in Synechococcus sp. (strain ATCC 27144 / PCC 6301 / SAUG 1402/1) (Anacystis nidulans).
